KDM2B (Homo sapiens): relations recorded in Comparative Toxicogenomics Database
This database curates links between chemicals and genes. Its gene-to-gene pairs are inferred by rule, often only because both genes are linked to the same chemical, so the cited papers may not show a direct effect.

KDM2B has its expression controlled by NOG [PMID 27188386].
KDM2B is affected by (-)-demecolcine [PMID 23649840]; 2,3,7,8-tetrachlorodibenzodioxine [PMID 20106945, 21632981]; Aflatoxin B2 alpha [PMID 30157460]; Arsenic [PMID 25304211]; Copper [PMID 20971185]; FR900359 [PMID 37730182]; Vincristine [PMID 23649840]; aflatoxin B1 [PMID 22100608, 30157460]; all-trans-retinoic acid [PMID 33167477]; aristolochic acid A [PMID 33212167]; benzo[a]pyrene [PMID 30157460]; benzo[a]pyrene diol epoxide I [PMID 20382639]; bisphenol A [PMID 31601247]; caffeine [PMID 35688186]; calcitriol [PMID 21592394]; copper(II) sulfate [PMID 19549813]; dicrotophos [PMID 28302478]; diethylstilbestrol [PMID 36621641]; dorsomorphin [PMID 27188386]; doxorubicin [PMID 29803840]; fulvestrant [PMID 31601247]; ketoconazole [PMID 36621641]; menadione [PMID 20044591]; paracetamol [PMID 22230336, 29067470, 33387578]; phenylmercury acetate [PMID 26272509, 27188386].
KDM2B is affected by pinostrobin [PMID 37777166]; silicon dioxide [PMID 23806026]; sunitinib [PMID 31533062]; tebuconazole [PMID 30458266]; temozolomide [PMID 31758290]; testosterone [PMID 21592394]; uranium atom [PMID 15672453]; valproic acid [PMID 23179753, 25979313, 26272509, 27188386, 28001369, 29154799]; vorinostat [PMID 27188386].